Regulation of lipid droplet formation by RAB40C and DAB2IP (Human)
GO-CAM causal activity model. Organism: Homo sapiens.
Gene products: DAB2IP, RAB40C

Activities in causal order:
1. GTPase activator activity, enabled by DAB2IP [mutant phenotype: PMID 29156729]
   input: RAB40C [PMID 29156729]
   occurs in: cytoplasm [PMID 29156729]
   part of: positive regulation of GTPase activity [PMID 29156729]
   directly negatively regulates (-) step 2 (RAB40C G protein activity) [mutant phenotype: PMID 29156729]

2. G protein activity, enabled by RAB40C [mutant phenotype: PMID 29156729]
   occurs in: lipid droplet [PMID 29156729]
   part of: lipid droplet formation [PMID 29156729]